Category: Thyroid cancer
Organism: Homo sapiens
Source: CPAD, cancer

Members (13):
1. IL17RB, IQGAP1, KLF5, MT1G, PBXIP1, RAB10, RASGRP3, RHOBTB2, SASH1, SIRT6, TMED10, TP53I3, YAP1